sptssb, serine palmitoyltransferase, small subunit B (Danio rerio)

Lipid-related gene in the LIPID MAPS Proteome Database (LMP012192). Gene ID 678546. UniProt Q1RLT2.

Synonyms: ADMP; ssSPTb; zgc:136867
Alternate names: serine palmitoyltransferase small subunit B; small subunit of serine palmitoyltransferase B
Function: Stimulates the activity of serine palmitoyltransferase (SPT). The composition of the serine palmitoyltransferase (SPT) complex determines the substrate preference (By similarity). {ECO:0000250}.
Pathway: Lipid metabolism; sphingolipid metabolism.
Similarity: Belongs to the SPTSS family. SPTSSB subfamily. {ECO:0000305}.
Subcellular Location: Endoplasmic reticulum membrane {ECO:0000305}; Multi-pass membrane protein {ECO:0000305}.
Subunit: Interacts with sptlc1; the interaction is direct. Component of the serine palmitoyltransferase (SPT) complex (By similarity). {ECO:0000250}.
GO process: sphingolipid metabolic process (IEA)
GO component: integral component of membrane (IEA); serine C-palmitoyltransferase complex (ISS)
Domains: Small subunit of serine palmitoyltransferase-like